# ETV4
Organism: Homo sapiens
Source: CancerGeneCensus, translocation partner

Members (3):
CANT1, DDX5, KLK2